MNXR194809: (R)-mandelonitrile lyase

Reaction: cyanide + H(+) + 2-methylpropanal = (R)-2-hydroxy-3-methybutanenitrile
Mass and charge balanced.
Compounds:
- cyanide (MNXM1107738; chebi:17514), CN, charge -1, SMILES [C-]#N
- H(+) (MNXM1; mnx:PROTON), H, charge 1, SMILES [H+]
- 2-methylpropanal (MNXM5189; chebi:48943), C4H8O, charge 0, SMILES CC(C)C=O
- (R)-2-hydroxy-3-methybutanenitrile (MNXM819516; metacycM:CPD-22476), C5H9NO, charge 0, SMILES CC(C)[C@@H](O)C#N
EC numbers: 4.1.2.10 ((R)-mandelonitrile lyase)

The same reaction in each source database:
- SABIO-RK 15349: Cyanide + 2-Methylpropanal = (R)-2-Hydroxy-3-methylbutanenitrile
